Ribonuclease E (rne, b1084, UniProt P21513)

Organism: Escherichia coli K-12 MG1655
EC: 3.1.26.12
General function: tRNA processing
Specific function: Endoribonuclease that plays a central role in RNA processing and decay. Required for the maturation of 5S and 16S rRNAs and the majority of tRNAs. Also involved in the degradation of most mRNAs. Can also process other RNA species, such as RNAI, a molecule that controls the replication of ColE1 plasmid, and the cell division inhibitor DicF-RNA. It initiates the decay of RNAs by cutting them internally near their 5'-end. It is able to remove poly(A) tails by an endonucleolytic process.

Gene Ontology:
Function: cytoplasm; cytoplasmic side of plasma membrane; endoribonuclease activity; magnesium ion binding; mRNA catabolic process; ribonuclease activity; ribonuclease E activity; RNA binding; RNA catabolic process; RNA phosphodiester bond hydrolysis; rRNA 5'-end processing; tRNA processing; zinc ion binding